IGHV4-34: pathway-derived functional interactions
Reactome functional interaction network. Organism: Homo sapiens.

- IGHV4-34 acts on [catalysis, same complex, shared input] VAV2, VAV3.
- IGHV4-34 acts on [catalysis] C2, C4A, C4B, GAB2, GRAP2, ITK, LAT, LAT2, LCP2, PRKCQ, RAC1, SHC1, TEC.
- IGHV4-34 acts on and is acted on by [activation, catalysis, same complex, shared input] C1QA, C1QB, C1QC.
- IGHV4-34 acts on and is acted on by [catalysis, same complex, shared input] BLNK, BTK, CD247, CD3G, CD79A, CD79B, FCGR1A, FCGR2A, FCGR3A, GRB2, IGHD, IGHG1, IGHG2, IGHG3, IGHG4, IGHM, IGHV1-2, IGKC, IGKV1-12, IGKV1-16, IGKV1-17, IGKV1-33, IGKV1-39, IGKV1-5, IGKV1D-12, IGKV1D-16, IGKV2-29, IGKV2-30, IGKV2D-28, IGKV2D-30, IGKV2D-40, IGKV3-11, IGKV3-15, IGKV3-20, IGKV3D-20, IGKV4-1, IGKV5-2, IGLC1, IGLC2, IGLC3, IGLC6, IGLC7, IGLV, IGLV1-40, IGLV1-44, IGLV1-47, IGLV1-51, IGLV2-11, IGLV2-14, IGLV2-23, IGLV2-8, IGLV3-1, IGLV3-19, IGLV3-21, IGLV3-25, IGLV3-27, IGLV6-57, IGLV7-43, NCK1, PLCG1, PLCG2, SH3KBP1, SOS1, V1-11, V1-13, V1-16, V1-20, V1-3, V1-5, V1-7, V1-9, V2-11, V2-15, V2-17, V2-19, V2-8, V3-2, V3-3, V3-4, V4-1, V4-2, V4-6, V5-1, V5-4, V5-6, VAV1.
- IGHV4-34 acts on and is acted on by [catalysis, shared input] IGHV, IGHV1-46, IGHV1-69, IGHV2-5, IGHV2-70, IGHV3-11, IGHV3-13, IGHV3-23, IGHV3-30, IGHV3-33, IGHV3-48, IGHV3-53, IGHV3-7, IGHV3-9, IGHV4-39, IGHV4-59, IGHV7-81.
- IGHV4-34 inhibits (-) and is acted on by [catalysis, inhibition, same complex] LYN.
- IGHV4-34 inhibits (-) and is acted on by [catalysis, inhibition] BLK, FYN.
- IGHV4-34 is acted on by [activation] CRP.
- IGHV4-34 is acted on by [catalysis, inhibition, same complex, shared input] SYK.
- IGHV4-34 is acted on by [catalysis] FGR, HCK, SRC, YES1.
- IGHV4-34 is functionally linked, without direction, to [same complex, same reaction, shared input] CD22, PTPN6.
- IGHV4-34 is functionally linked, without direction, to [same complex, shared input] CRK, DOCK1, ELMO1, ELMO2, FCAMR, FCER1A, FCER1G, FCGR2B, IGLL1, MS4A2, PIK3CA, PIK3CB, PIK3R1, PIK3R2, SERPING1, VPREB1, VPREB3.
- IGHV4-34 is functionally linked, without direction, to [same complex] AMBP, C1R, C1S, IGHA1, IGHA2, IGHE, JCHAIN.
- IGHV4-34 is functionally linked, without direction, to [shared input] ACTR2, ACTR3, ARPC1A, ARPC1B, ARPC2, ARPC3, ARPC4, ARPC5, MYH2, MYO1C.